Possible Drosophila melanogaster genes, matched automatically to the figure's text: Nox, p38b, hop

Caption: IIV-6 infection activates a protective response through p38b and JAK-STAT signaling IIV-6 infection activates p38b through the NADPH oxidase Nox and presumably ROS production. p38b triggers the induction of the unpaireds, which encode for secreted ligands which activate the JAK-STAT pathway via the receptor, Domeless. JAK-STAT signaling leads to induction of the Turandots (Tots), a family of small, secreted proteins with no known function. JAK-STAT as well as p38b signaling protects Drosophila from IIV-6 infection, and p38b in particular increases tolerance to this virus.
Paper: p38b and JAK-STAT signaling protect against Invertebrate iridescent virus 6 infection in Drosophila. Cara West, et al. PLoS Pathog. 2018 May;14(5):e1007020. PMC5963806, F7
Pathway figure: IIV-6 infection activates a protective response through p38b and JAK-STAT signaling IIV-6 infection activates p38b through the NADPH oxidase Nox and presumably ROS production
